Network: Fe-TF transport
KEGG network element N01587, Homo sapiens
Type: Reference

## Definition
Fe2+ -- CP -> Fe3+ -- (TF+TFR1) -> Fe3+(endosome) -- STEAP3 -> Fe2+ -- (DMT1,ZIP8/14) -> Fe2+

## Steps
1. Fe2+ is converted or moved to Fe3+ by CP.
2. Fe3+ is converted or moved to Fe3+(endosome) (Fe3+) by (TF+TFR1) (TF+TFRC).
3. Fe3+(endosome) is converted or moved to Fe2+ by STEAP3.
4. Fe2+ is converted or moved to Fe2+ by (DMT1,ZIP8/14) (SLC11A2, SLC39A14, SLC39A8).

## Metabolites
  Fe2+ (C14818)
  Fe3+ (C14819)

## Genes
  CP; ceruloplasmin (GeneID 1356)
  TF; transferrin (GeneID 7018)
  TFRC; transferrin receptor (GeneID 7037)
  STEAP3; STEAP3 metalloreductase (GeneID 55240)
  SLC11A2; solute carrier family 11 member 2 (GeneID 4891)
  SLC39A14; solute carrier family 39 member 14 (GeneID 23516)
  SLC39A8; solute carrier family 39 member 8 (GeneID 64116)

## Network maps
  Ferroptosis (nt06525)

## Pathways
  Ferroptosis (hsa04216)

## References
  Guiney SJ et al. Ferroptosis and cell death mechanisms in Parkinson's disease. Neurochem Int 104:34-48 (2017) doi:10.1016/j.neuint.2017.01.004
  Chen J et al. The multifaceted role of ferroptosis in liver disease. Cell Death Differ 29:467-480 (2022) doi:10.1038/s41418-022-00941-0
  Fang X et al. The molecular and metabolic landscape of iron and ferroptosis in cardiovascular disease. Nat Rev Cardiol 20:7-23 (2023) doi:10.1038/s41569-022-00735-4
